VarA-CsrA signaling and impact on cell shape
The VarA-CsrA regulatory pathway influences cell shape in Vibrio cholerae. Leonardo F. Lemos Rocha, et al. PLoS Genet. 2022 Mar;18(3):e1010143. PMC8989286, F6

For the WT, phosphorylated VarA [VarA(~P)] promotes the transcription of the sRNAs csrB-D, which sequesters CsrA. L-Asp and m-DAP levels are maintained resulting in normal PG and cell shape. In the absence of varA, the lack of the scavenging sRNAs results in increased CsrA activity and (directly or indirectly, as shown by the dashed arrow) overproduced AspA, which reduces L-Asp levels and impairs m-DAP biosynthesis. The PG therefore contains dipeptides, while tetrapeptides are reduced, leading to a reduction of cross-links and therefore cell rounding.
